# FruR2 regulon

Organism: Granulibacter bethesdensis CGDNIH1
Source: RegPrecise 3
Regulator type: Transcription factor
Regulation mode: repressor
Size: 4 genes in 2 operons
Method: comparative genomics reconstruction; positions are relative to the first gene's start codon

Regulated operons:
Operon fruB-fruK-fruA
  Site: CTGTGAAAACGTTTTCATAT at -55 (score 5)
  fruB (GbCGDNIH1_0412): PTS system, fructose-specific IIA component (EC 2.7.1.69) / Phosphotransferase system, phosphocarrier protein HPr / Phosphoenolpyruvate-protein phosphotransferase of PTS system (EC 2.7.3.9)
  fruK (GbCGDNIH1_0411): 1-phosphofructokinase (EC 2.7.1.56)
  fruA (GbCGDNIH1_0410): PTS system, fructose-specific IIB component (EC 2.7.1.69) / PTS system, fructose-specific IIC component (EC 2.7.1.69)
Operon fruR2
  Site: ATATGAAAACGTTTTCACAG at -153 (score 5)
  fruR2 (GbCGDNIH1_0413): Transcriptional regulator of fructose utilization, LacI family

Biological process: Fructose utilization
Effector: Fructose-1-phosphate
Regulator family: LacI
Regulator locus tag: GbCGDNIH1_0413
Regulog: FruR2 - Rhodospirillales
